A KEGG ortholog group

[Reactions catalysed]
* Formylmethanofuran + 2 Oxidized ferredoxin + H2O <=> Methanofuran + 2 Reduced ferredoxin + CO2 + 2 H+ (R03015)
* Formylmethanofuran + H2O <=> Formate + Methanofuran (R08060)
* Formylmethanofuran + 2 Oxidized ferredoxin + H2O <=> Methanofuran + 2 Reduced ferredoxin + CO2 + 2 H+ (R11743)

[Pathways]
* Methane metabolism (map00680)
* Metabolic pathways (map01100)
* Microbial metabolism in diverse environments (map01120)
* Carbon metabolism (map01200)

[Modules]
* Methanogenesis, CO2 => methane (M00567)

[Functional classification]
* Enzymes > 1. Oxidoreductases > 1.2  Acting on the aldehyde or oxo group of donors > 1.2.7  With an iron-sulfur protein as acceptor > 1.2.7.12  formylmethanofuran dehydrogenase

The ortholog described above: formylmethanofuran dehydrogenase subunit E
KEGG ortholog K11261
Symbol: fwdE, fmdE
EC: 1.2.7.12

[Cross-references]
* COG: COG2191
* GO: 0018493

[References]
* Vorholt JA et al. A polyferredoxin with eight [4Fe-4S] clusters as a subunit of molybdenum formylmethanofuran dehydrogenase from Methanosarcina barkeri. Eur J Biochem 236:309-17 (1996) PMID:8617280
